Organism: Rhizobium etli (strain ATCC 51251 / DSM 11541 / JCM 21823 / NBRC 15573 / CFN 42)

Member: 3-oxo-isoapionate-4-phosphate decarboxylase, gene oiaX (RHE_PF00042), UniProt Q2JZQ0, EC 4.1.1.121
  3-oxoisoapionate 4-phosphate + H(+) = L-erythrulose 1-phosphate + CO2 [RHEA:57072] PMID:29867142
  Cofactors: Mg(2+)
  Evidence for the pathway: experimental (PMID:29867142)

Pathway: Carbohydrate metabolism in Rhizobium etli (strain ATCC 51251 / DSM 11541 / JCM 21823 / NBRC 15573 / CFN 42).
